Organism: Homo sapiens
Category: Drug Action

Compounds and other labels in the diagram
Chlorpromazine

Pathway: Chlorpromazine Drug Metabolism Action Pathway (PW144599)